Organism: Homo sapiens (Human)

Member: Dual oxidase 1, gene DUOX1, UniProt Q9NRD9, EC 1.-.-.-, 1.11.1.-, 1.6.3.1
  NADH + O2 + H(+) = H2O2 + NAD(+) [RHEA:11264] PMID:15972824
  NADPH + O2 + H(+) = H2O2 + NADP(+) [RHEA:11260] PMID:15972824
  NAADPH + O2 + H(+) = NAADP(+) + H2O2 [RHEA:86235] PMID:34784249
  Regulation: The NADPH oxidase activity is calcium-dependent (PubMed:11514595). It is activated by release of cellular ATP which is promoted by bacterial infection (PubMed:19386603). Peroxidase activity is inhibited by aminobenzohydrazide (PubMed:15972824).
  Location: Apical cell membrane; Multi-pass membrane protein
Member: Dual oxidase 2, gene DUOX2, UniProt Q9NRD8, EC 1.-.-.-, 1.11.1.-, 1.6.3.1
  NADH + O2 + H(+) = H2O2 + NAD(+) [RHEA:11264] PMID:15972824
  NADPH + O2 + H(+) = H2O2 + NADP(+) [RHEA:11260] PMID:15972824
  NAADPH + O2 + H(+) = NAADP(+) + H2O2 [RHEA:86235] PMID:34784249
  Regulation: Peroxidase activity is inhibited by aminobenzohydrazide (By similarity). The NADPH oxidase activity is calcium-dependent (PubMed:15972824).
  Location: Apical cell membrane; Multi-pass membrane protein. Cell junction
  Function: Generates hydrogen peroxide which is required for the activity of thyroid peroxidase/TPO and lactoperoxidase/LPO (PubMed:15972824). Plays a role in thyroid hormone synthesis. Also required for lactoperoxidase-mediated antimicrobial defense at the surface of mucosa (PubMed:12824283). Synthesizes NAADP from its reduced NAADPH form which promotes Ca(2+) signaling during T cell activation (PubMed:34784249). May have its own peroxidase activity through its N-terminal peroxidase-like domain.
Member: Thyroid peroxidase, gene TPO, UniProt P07202, EC 1.11.1.8
  2 iodide + H2O2 + 2 H(+) = diiodine + 2 H2O [RHEA:23336]
  [thyroglobulin]-L-tyrosine + iodide + H2O2 + H(+) = [thyroglobulin]-3-iodo-L-tyrosine + 2 H2O [RHEA:48956]
  [thyroglobulin]-3-iodo-L-tyrosine + iodide + H2O2 + H(+) = [thyroglobulin]-3,5-diiodo-L-tyrosine + 2 H2O [RHEA:48960]
  2 [thyroglobulin]-3,5-diiodo-L-tyrosine + H2O2 = [thyroglobulin]-L-thyroxine + [thyroglobulin]-dehydroalanine + 2 H2O [RHEA:48964]
  [thyroglobulin]-3-iodo-L-tyrosine + [thyroglobulin]-3,5-diiodo-L-tyrosine + H2O2 = [thyroglobulin]-3,3',5-triiodo-L-thyronine + [thyroglobulin]-dehydroalanine + 2 H2O [RHEA:48968]
  Cofactors: Ca(2+), heme b
  Location: Membrane; Single-pass type I membrane protein. [Isoform 3]: Cell surface
  Function: Iodination and coupling of the hormonogenic tyrosines in thyroglobulin to yield the thyroid hormones T(3) and T(4).

Pathway: thyroid hormone biosynthesis (hormone biosynthesis) in Homo sapiens (Human).
